# The BLP Braun's Lipoprotein (Lpp) Family (TC 8.A.99)

Transporter Classification Database family. Class 8: Accessory Factors Involved in Transport; subclass 8.A: Auxiliary transport proteins. 4 transport systems.

8.A.99.1.1  Braun's lipoportein, BLP, Lpp, MlpA, MulI, of 78 aas with an N-terminal TMS. It functions to bind OmpA (TC# 1.B.6.1.1) to connect the outer membrane to the peptidoglycan cell wall (Samsudin et al. 2017).
  Example: BLP of E. coli
  Protein: lpp (P69776) - Major outer membrane lipoprotein Lpp - Escherichia coli (strain K12) - Cell outer membrane / Lipid-anchor
  Structures: 1EQ7, 1JCC, 1JCD, 1KFM, 1KFN, 1T8Z, 2GUS, 2GUV

8.A.99.1.2  Putative lipoportein of 86 aas and 1 N-terminal TMS.
  Example: LP of Colwellia polaris
  Protein: WP_085304065.1 - hypothetical protein - Colwellia polaris - 1 TMS

8.A.99.1.3  Putative lipoprotein of 89 aas and 1 N-terminal TMS.
  Example: LP of Stenotrophomonas panacihumi
  Protein: WP_057644917.1 - hypothetical protein - Stenotrophomonas panacihumi - 1 TMS

8.A.99.1.4  Uncharacterized lipoprotein of 92 aas and 1 N-terminal TMS.
  Example: UP of Methylocaldum szegediense
  Protein: WP_026610930.1 - hypothetical protein - Methylocaldum szegediense